Reaction: acetyl-CoA + 1-Alkyl-sn-glycerol-3-phosphates = CoA + 1-Alkyl-2-acetyl-sn-glycero-3-phosphates
Not balanced or not checked.

The same reaction in each source database:
- ModelSEED: Acetyl-CoA + 1-Alkyl-sn-glycerol-3-phosphates = CoA + 1-Alkyl-2-acetyl-sn-glycero-3-phosphates

Names: acetyl-CoA:1-alkyl-sn-glycero-3-phosphate 2-O-acetyltransferase; 2.3.1.105-RXN.c; alkylglycerophosphate 2-O-acetyltransferase; alkyllyso-GP:acetyl-CoA acetyltransferase
EC numbers: 2.3.1.105 (alkylglycerophosphate 2-O-acetyltransferase)
Source identifiers: ModelSEED rxn17449
MetaNetX MNXR174025
